Characterised fungal biosynthetic genes: aurovertin A (FunBGCs)

Organism: Calcarisporium arbuscula NRRL 3705

Genes, in cluster order
- aurC (ALD83629.1; 484 aa, +): FAD-dependent monooxygenase AurC

References: PMID 26340065